Citrulline
Danio rerio, Comparative Toxicogenomics Database, MeSH D002956

Interactions in context:
- Citrulline inhibits the reaction [Pentachlorophenol results in decreased expression of EEF1A1 mRNA] (PMID 37778480)
- Citrulline inhibits the reaction [Pentachlorophenol results in decreased expression of TUBA1B mRNA] (PMID 37778480)

Effects on cell and tissue processes:
- [Cadmium affects metabolic process] which results in decreased abundance of Citrulline, in Intestines (PMID 39288879)
- [[Cadmium co-treated with [Polypropylenes results in increased abundance of Microplastics]] affects metabolic process] which results in decreased abundance of Citrulline, in Intestines (PMID 39288879)
- [[Cadmium co-treated with [Polyvinyl Chloride results in increased abundance of Microplastics]] affects metabolic process] which results in decreased abundance of Citrulline, in Intestines (PMID 39288879)
- [[Polypropylenes results in increased abundance of Microplastics] which affects metabolic process] which results in decreased abundance of Citrulline, in Intestines (PMID 39288879)
- [[Polyvinyl Chloride results in increased abundance of Microplastics] which affects metabolic process] which results in decreased abundance of Citrulline, in Intestines (PMID 39288879)
- Citrulline inhibits the reaction [Pentachlorophenol results in increased negative regulation of glutathione biosynthetic process], in Embryo, Nonmammalian (PMID 37778480)
- Citrulline inhibits the reaction [Pentachlorophenol results in increased negative regulation of locomotion involved in locomotory behavior], in Embryo, Nonmammalian, Body Regions (PMID 37778480)
